Reaction: pratensein (MNXM3703) + Reduced flavin (MNXM728242) + O2 (MNXM735438) = Flavin (MNXM729101) + 5-hydroxypseudobaptigenin (MNXM735109) + 2 H2O (WATER)
Not balanced or not checked.
Compounds:
- pratensein (MNXM3703; chebi:61323), C16H11O6, charge -1, SMILES COC1=C(O)C=C(C2=COC3=C(C2=O)C(O)=CC([O-])=C3)C=C1
- Reduced flavin (MNXM728242; seedM:cpd21035), C12H11N4O2*, charge 0, SMILES [*]N1C2=CC(C)=C(C)C=C2NC2C(=O)NC(=O)N=C21
- O2 (MNXM735438; chebi:15379), O2, charge 0, SMILES O=O
- Flavin (MNXM729101; seedM:cpd11630), C12H9N4O2*, charge 0, SMILES [*]N1C2=CC(C)=C(C)C=C2N=C2C(=O)NC(=O)N=C21
- 5-hydroxypseudobaptigenin (MNXM735109; chebi:61339), C16H9O6, charge -1, SMILES O=C1C(C2=CC=C3OCOC3=C2)=COC2=C1C(O)=CC([O-])=C2
- H2O (WATER; mnx:WATER), H2O, charge 0, SMILES [H]O[H]

The same reaction in each source database:
- ModelSEED: O2 + Pratensein + Reduced flavin = 2 H2O + H+ + Flavin + 5-hydroxy-pseudobaptigenin

Names: pseudobaptigenin synthase
EC numbers: 1.14.19.63 (pseudobaptigenin synthase)
Source identifiers: ModelSEED rxn42585
MetaNetX MNXR184689
